Organism: Homo sapiens
EC: 3.1.-.-, 3.1.1.23
Specific function: Phosphatidylserine (PS) lipase that mediates the hydrolysis of phosphatidylserine to generate lysophosphatidylserine (LPS) (By similarity). LPS constitutes a class of signaling lipids that regulates immunological and neurological processes (By similarity). Has no activity towards diacylglycerol, triacylglycerol or lysophosphatidylserine lipase (PubMed:25290914). Also has monoacylglycerol lipase activity, with preference for 1-(9Z,12Z-octadecadienoyl)-glycerol (1-LG) and 2-glyceryl-15-deoxy-Delta(12,14)-prostaglandin J2 (15d-PGJ(2)-G) (PubMed:25290914).
Domains: Abhydrolase_1 (PF00561)

## Associated metabolites
Diacylglycerol

## Gene Ontology
Biological process: prostaglandin catabolic process; phosphatidylserine catabolic process; monoacylglycerol catabolic process
Cellular component: integral to membrane; membrane
Molecular function: phospholipase activity; palmitoyl-(protein) hydrolase activity; acylglycerol lipase activity

## References
PMID 14574404, PMID 14702039, PMID 15489334, PMID 12665801, PMID 15498874, PMID 14656967, PMID 24275569, PMID 25290914

Protein: Phosphatidylserine lipase ABHD16A (gene ABHD16A, UniProt O95870, HMDBP12115); also called Alpha/beta hydrolase domain-containing protein 16A, HLA-B-associated transcript 5, Monoacylglycerol lipase ABHD16A, Protein G5, Abhydrolase domain-containing protein 16A, hBAT5